# Rab1-GTP-GM130 complex

Organism: Rattus norvegicus
Source: CORUM
Purification: pull down
Reference: PMID 11285137

Interaction of GM130 was specific for the active GTP-bound conformation of Rab1. Since GM130 can directly interact with p115 the authors demonstrated that immunodepletion of p115 had no effect on Rab1-GM130 interaction.

Subunits (2):
- Golga2 (golgin A2): Golgin subfamily A member 2
- Rab1a (RAB1A, member RAS oncogene family): Ras-related protein Rab-1A

Functions: ER to Golgi vesicle-mediated transport; membrane budding; vesicle organization; vesicle fusion; Golgi apparatus
